Negative regulation of inflammatory response to wounding by REG3A. (Human)
Organism: Homo sapiens
Type: Gene Ontology causal activity model
Gene products: EXTL3, IL33, IL6, MAPK9, PTPN6, REG3A, STAT3, TLR3, TNF

Activities in causal order:
1. cytokine activity, enabled by IL33 [PMID 27830702]
   occurs in: extracellular region [PMID 27830702]
   part of: negative regulation of inflammatory response to wounding [PMID 27830702]
   is causally upstream of, positive effect (+) step 2 (REG3A hormone activity) [PMID 27830702]
2. hormone activity, enabled by REG3A [PMID 27830702]
   input: EXTL3 [PMID 27830702]
   occurs in: extracellular region (part of keratinocyte) [PMID 27830702]
   part of: negative regulation of inflammatory response to wounding [PMID 27830702]
   directly positively regulates (+) step 3 (EXTL3 protein-hormone receptor activity) [PMID 27830702]
3. protein-hormone receptor activity, enabled by EXTL3 [PMID 27830702]
   occurs in: plasma membrane (part of keratinocyte) [PMID 19158046]
   part of: positive regulation of phosphatidylinositol 3-kinase/protein kinase B signal transduction (part of negative regulation of inflammatory response to wounding) [PMID 27830702]
   is causally upstream of, positive effect (+) step 4 (STAT3 DNA-binding transcription factor activity, RNA polymerase II-specific) [PMID 27830702]
4. DNA-binding transcription factor activity, RNA polymerase II-specific, enabled by STAT3 [PMID 17344214]
   input: PTPN6 [PMID 27830702]
   occurs in: nucleus (part of keratinocyte) [PMID 12743296]
   part of: phosphatidylinositol 3-kinase/protein kinase B signal transduction (part of negative regulation of inflammatory response to wounding) [PMID 27830702]
   indirectly positively regulates (+) step 5 (PTPN6 protein tyrosine phosphatase activity) [PMID 17344214]
5. protein tyrosine phosphatase activity, enabled by PTPN6 [PMID 17562706]
   input: MAPK9 [PMID 27830702]
   occurs in: cytoplasm (part of keratinocyte) [PMID 10940933]
   part of: negative regulation of inflammatory response to wounding [PMID 27830702]
   directly negatively regulates (-) step 7 (MAPK9 JUN kinase activity) [PMID 17562706]
6. transmembrane signaling receptor activity, enabled by TLR3 [PMID 12471095]
   occurs in: plasma membrane (part of keratinocyte) [PMID 27830702]
   part of: positive regulation of JNK cascade (part of inflammatory response to wounding) [PMID 27830702]
   indirectly positively regulates (+) step 7 (MAPK9 JUN kinase activity) [PMID 12054664]
7. JUN kinase activity, enabled by MAPK9 [PMID 8654373]
   occurs in: cytoplasm (part of keratinocyte) [PMID 27830702]
   part of: positive regulation of cytokine production involved in inflammatory response (part of inflammatory response to wounding) [PMID 8654373]
   is causally upstream of, positive effect (+) step 9 (IL6 cytokine activity) [PMID 8654373]; step 8 (TNF cytokine activity) [PMID 8654373]
8. cytokine activity, enabled by TNF [PMID 27830702]
   occurs in: extracellular region (part of keratinocyte) [PMID 27830702]
   part of: inflammatory response to wounding [PMID 27830702]
9. cytokine activity, enabled by IL6 [PMID 27830702]
   occurs in: extracellular region (part of keratinocyte) [PMID 27830702]
   part of: inflammatory response to wounding [PMID 27830702]